MNXR96347: Beta-ureidopropionase

Reaction: CO2 + beta-alanine + NH4(+) = 2 H(+) + 3-(carbamoylamino)propanoate + H2O
Mass and charge balanced.
Compounds:
- CO2 (MNXM13; chebi:16526), CO2, charge 0, SMILES O=C=O
- beta-alanine (MNXM144; chebi:57966), C3H7NO2, charge 0, SMILES [NH3+]CCC(=O)[O-]
- NH4(+) (MNXM729302; chebi:28938), H4N, charge 1, SMILES [H][N+]([H])([H])[H]
- H(+) (MNXM1; mnx:PROTON), H, charge 1, SMILES [H+]
- 3-(carbamoylamino)propanoate (MNXM802; chebi:11892), C4H7N2O3, charge -1, SMILES NC(=O)NCCC(=O)[O-]
- H2O (WATER; mnx:WATER), H2O, charge 0, SMILES [H]O[H]
EC numbers: 3.5.1.6 (beta-ureidopropionase)

The same reaction in each source database:
- BiGG BUPN (Beta-ureidopropionase): Beta-Alanine + CO2 CO2 + Ammonium = H+ + H2O H2O + N-Carbamoyl-beta-alanine
- BiGG UPPN (B-ureidopropionase): Beta-Alanine + CO2 CO2 + Ammonium = 2 H+ + H2O H2O + N-Carbamoyl-beta-alanine
- KEGG R00905 (3-ureidopropanoate amidohydrolase): 3-Ureidopropionate + H2O <=> beta-Alanine + CO2 + Ammonia
- MetaCyc BETA-UREIDOPROPIONASE-RXN: 3-ureidopropanoate + H2O + 2 H+ => beta-alanine + ammonium + CO2
- Rhea 11184: 3-(carbamoylamino)propanoate + H2O + 2 H(+) = beta-alanine + NH4(+) + CO2
- SABIO-RK 461: H2O + N-Carbamoyl-beta-alanine = CO2 + NH3 + beta-Alanine
- ModelSEED rxn00654 (N-Carbamoyl-beta-alanine amidohydrolase; Beta-ureidopropionase; N-carbamoyl-beta-alanine amidohydrolase; R00905; b-ureidopropionase; beta-ureidopropionase): H2O + 2 H+ + 3-Ureidopropanoate = CO2 + NH3 + beta-Alanine
- ModelSEED rxn33392 (Beta-ureidopropionase; N-Carbamoyl-beta-alanine amidohydrolase; N-carbamoyl-beta-alanine amidohydrolase; b-ureidopropionase; beta-ureidopropionase; rxn199_p): H2O + 2 H+ + 3-Ureidopropanoate = CO2 + NH3 + beta-Alanine
- ModelSEED rxn34582 (beta-ureidopropionase; Beta-ureidopropionase; N-Carbamoyl-beta-alanine amidohydrolase; N-carbamoyl-beta-alanine amidohydrolase; R_BUPN; b-ureidopropionase): H2O + 2 H+ + 3-Ureidopropanoate = CO2 + NH3 + beta-Alanine
- VMH UPPN: Water + 2 h + N-carbamoyl-beta-alaninate => Ammonium + Carbon dioxide + beta-alanine
